Organism: Homo sapiens
Category: Metabolite Pathway / Metabolic

## Steps
1. Ethanolamine + Adenosine triphosphate => Adenosine diphosphate + Hydrogen Ion + O-Phosphoethanolamine; catalysed by Choline kinase alpha (CHKA); EC 2.7.1.82
2. Cytidine triphosphate + O-Phosphoethanolamine => CDP-Ethanolamine + Pyrophosphate; catalysed by Ethanolamine-phosphate cytidylyltransferase (PCYT2); EC 2.7.7.14
3. DG(13D5/9D5/0:0) + CDP-Ethanolamine => Cytidine monophosphate + PE(13D5/9D5); catalysed by Choline/ethanolaminephosphotransferase 1 (CEPT1)
4. PC(13D5/9D5) + L-Serine => Choline + PS(13D5/9D5); catalysed by Phosphatidylserine synthase 1 (PTDSS1); EC 2.7.8.-
5. PS(13D5/9D5) => PE(13D5/9D5) + Carbon dioxide; catalysed by Phosphatidylserine decarboxylase proenzyme (PISD)

## Linked pathways
Phosphatidylcholine Biosynthesis via PC(13D5/9D5)

## Proteins
Phosphatidylserine synthase 1 (PTDSS1, P48651); Phosphatidylserine decarboxylase proenzyme (PISD, Q9UG56); Ethanolamine-phosphate cytidylyltransferase (PCYT2, Q99447); Choline/ethanolaminephosphotransferase 1 (CEPT1, Q9Y6K0); Choline kinase alpha (CHKA, P35790)

## Metabolites
Adenosine diphosphate; Adenosine triphosphate; CDP-Ethanolamine; Carbon dioxide; Choline; Cytidine monophosphate; Cytidine triphosphate; DG(13D5/9D5/0:0); Ethanolamine; Hydrogen Ion; L-Serine; O-Phosphoethanolamine; PC(13D5/9D5); PE(13D5/9D5); PS(13D5/9D5); Pyrophosphate

## Summary
Phosphatidylethanolamines (PE) are a class of phospholipids that incorporate a phosphoric acid headgroup into a diacylglycerol backbone. They are the second most abundant phospholipid in eukaryotic cell membranes, and contrary to phosphatidylcholine, it is concentrated with phosphatidylserine in the cell membrane's inner leaflet. In Homo sapiens, there exist two phosphatidylethanolamine biosynthesis pathways. In the visualization, all enzymes that are dark green in colour are membrane-localized. The first pathway synthesizes phosphatidylethanolamine from ethanolamine via the Kennedy pathway. First, the cytosol-localized enzyme choline/ethanolamine kinase catalyzes the conversion of choline into phosphocholine. Second, choline-phosphate cytidylyltransferase, localized to the endoplasmic reticulum membrane, catalyzes the conversion of phosphocholine to CDP-choline. Last, choline/ethanolaminephosphotransferase catalyzes phosphatidylcholine biosynthesis from CDP-choline. It requires either magnesium or manganese ions as cofactors. Phosphatidylethanolamine is also synthesized from phosphatidylserine at the mitochondrial inner membrane by phosphatidylserine decarboxylase. Phosphatidylserine, itself, is synthesized using a base-exchange reaction with phosphatidylcholine. This reaction is catalyzed by phosphatidylserine synthase which is located in the endoplasmic reticulum membrane.

## References
PMID 22791820, PMID 10893425, PMID 19915674, PMID 1618328, PMID 16554811, PMID 15489334, PMID 9083101, PMID 14702039

Pathway: Phosphatidylethanolamine Biosynthesis PE(13D5/9D5) (SMP0030344, PW031226)